# ydaO-yuaA regulon

Organism: Synechococcus sp. PCC 7002
Source: RegPrecise 3
Regulator type: RNA regulatory element
Size: 3 genes in 1 operons
Method: comparative genomics reconstruction; positions are relative to the first gene's start codon

Regulated operons:
- tauC-tauA-tauB. Element: CTGAGTAAGTCAGCT... at -262 (score 56.2). Genes: tauC (SYNPCC7002_G0016): ABC-type nitrate/sulfonate/bicarbonate transport system, permease component; tauA (SYNPCC7002_G0015): ABC-type nitrate/sulfonate/bicarbonate transport system, substrate-binding protein; tauB (SYNPCC7002_G0014): ABC-type nitrate/sulfonate/bicarbonate transport system, ATP-binding protein.

Biological process: Cell wall metabolism; Osmotic stress response
Regulator family: RF00379
Regulog: ydaO-yuaA - Cyanobacteria
